Sodium Bicarbonate
Rattus norvegicus, Comparative Toxicogenomics Database, MeSH D017693

Sodium Bicarbonate results in decreased expression of mRNA:
- Abcg2, Slc15a1, Slc22a6, Slco1a1 (PMID 29126803)
- Ca2, Slc4a1, Slc4a4 (PMID 31569818)

Sodium Bicarbonate results in increased expression of mRNA:
- Abcc2, Slc22a19 (PMID 29126803)

Sodium Bicarbonate affects the expression of mRNA:
- Nefh (PMID 22954530)

Interactions in context:
- Sodium Bicarbonate inhibits the reaction [Doxorubicin results in increased expression of FN1 protein] (PMID 10430982)
- SLC39A8 protein affects the reaction [Sodium Bicarbonate results in increased uptake of Cadmium Chloride] (PMID 21509381)
- SLC39A8 protein affects the reaction [Sodium Bicarbonate results in increased uptake of manganese chloride] (PMID 21509381)
- Sodium Bicarbonate inhibits the reaction [Doxorubicin results in increased expression of TGFB1 mRNA] (PMID 10430982)
- Sodium Bicarbonate inhibits the reaction [Doxorubicin results in increased expression of VIM protein] (PMID 10430982)

Effects on cell and tissue processes:
- [Sodium Bicarbonate deficiency results in increased pH reduction] which results in increased negative regulation of heart rate, in Heart (PMID 29069465)
- Sodium Bicarbonate results in increased pH elevation, in Urine (PMID 31569818)
- Sodium Bicarbonate deficiency results in increased pH reduction, in Heart (PMID 29069465)
- Sodium Bicarbonate results in decreased renal potassium excretion, in Urine (PMID 31569818)
- Sodium Bicarbonate results in increased renal sodium excretion, in Urine (PMID 31569818)
- Sodium Bicarbonate results in decreased taurine transport, in Urine (PMID 31569818)
